Relations of Homo sapiens ATP6V1A in Recon X, through Pathway Commons
These relations were computed from reaction records, so a cited paper may support only one of the underlying steps.

ATP6V1A catalyses a step that follows the step catalysed by ABTB2 [PMID 1657986, 10224039, 12054464, 12628346]; AQP8 [PMID 10224039, 12628346, 15749715]; CA1 [PMID 120192, 234739, 1554744, 2169869, 3080418, 4994926 and 21 more]; CA12 [PMID 7574487, 10224039, 11101628, 11172051, 11676494, 12628346 and 1 more]; CA13 [PMID 120192, 234739, 1554744, 2169869, 3080418, 4994926 and 21 more]; CA2 [PMID 120192, 234739, 1554744, 2169869, 3080418, 4994926 and 21 more]; CA3 [PMID 120192, 234739, 1554744, 2169869, 3080418, 4994926 and 21 more]; CA4 [PMID 7574487, 10224039, 11101628, 11172051, 11676494, 12628346 and 1 more]; CA7 [PMID 120192, 234739, 1554744, 2169869, 3080418, 4994926 and 21 more]; CA9 [PMID 7574487, 10224039, 11101628, 11172051, 11676494, 12628346 and 1 more]; CAT [PMID 1657986, 10224039, 12054464, 12628346]; ITPA [PMID 10224039, 10727395, 12628346]; NME1 [PMID 9572882, 9916796, 9924799, 10224039, 10888887, 12628346 and 3 more]; NME1-NME2 [PMID 10224039, 12628346]; NME2 [PMID 9572882, 9916796, 9924799, 10224039, 10888887, 12628346 and 3 more]; NME3 [PMID 9572882, 9916796, 10224039, 10888887, 12628346, 18157129 and 2 more]; NME4 [PMID 9098850, 9572882, 9916796, 10224039, 10888887, 12628346 and 3 more]; NME5 [PMID 9572882, 9916796, 10224039, 10888887, 12628346, 18157129 and 2 more]; NME6 [PMID 9572882, 9916796, 10224039, 10888887, 12628346, 18157129 and 2 more]; NME7 [PMID 9572882, 9916796, 10224039, 10888887, 12628346, 18157129 and 2 more]; NUDT2 [PMID 7767787, 9479504, 10224039, 12628346]; PKLR [PMID 1896471, 2040271, 3126495, 10224039, 11960989, 12628346 and 5 more]; PKM [PMID 1896471, 2040271, 3126495, 10224039, 11960989, 12628346 and 5 more]; SGPL1 [PMID 1459, 8132483, 10224039, 12628346, 14598172, 18406340]; SLC25A19 [PMID 10224039, 11226231, 12628346].
ATP6V1A catalyses a step that follows the step catalysed by SLC25A4 [PMID 2648994, 5840415, 5857365, 9587671, 10224039, 11809823 and 4 more]; SLC5A1 [PMID 2490366, 8063771, 10224039, 11024018, 11034615, 12628346 and 1 more]; TMEM54 [PMID 10224039, 12628346].
ATP6V1A catalyses a step that precedes the step catalysed by AK1 [PMID 40615, 10224039, 11912132, 12628346, 17662945]; AK5 [PMID 9434148, 10224039, 12628346]; AK7 [PMID 10224039, 12628346]; GUK1 [PMID 177353, 211390, 6248551, 8663313, 10224039, 12628346 and 1 more]; MTAP [PMID 2543672, 3091600, 6785752, 10224039, 12628346, 16000004 and 2 more]; NME1 [PMID 9572882, 9916796, 9924799, 10224039, 10888887, 12628346 and 3 more]; NME1-NME2 [PMID 10224039, 12628346]; NME2 [PMID 9572882, 9916796, 9924799, 10224039, 10888887, 12628346 and 3 more]; NME3 [PMID 9572882, 9916796, 10224039, 10888887, 12628346, 18157129 and 2 more]; NME4 [PMID 9098850, 9572882, 9916796, 10224039, 10888887, 12628346 and 3 more]; NME5 [PMID 9572882, 9916796, 10224039, 10888887, 12628346, 18157129 and 2 more]; NME6 [PMID 9572882, 9916796, 10224039, 10888887, 12628346, 18157129 and 2 more]; NME7 [PMID 9572882, 9916796, 10224039, 10888887, 12628346, 18157129 and 2 more]; PKLR [PMID 1896471, 2040271, 3126495, 10224039, 11960989, 12628346 and 5 more]; PKM [PMID 1896471, 2040271, 3126495, 10224039, 11960989, 12628346 and 5 more]; PYGB [PMID 2667896, 3346228, 10224039, 10949035, 12628346, 17662945]; PYGL [PMID 2667896, 3346228, 10224039, 10949035, 12628346, 17662945]; PYGM [PMID 2667896, 3346228, 10224039, 10949035, 12628346, 17662945]; RRM1 [PMID 10224039, 12628346, 14729598]; RRM2 [PMID 10224039, 12628346, 14729598]; SGPL1 [PMID 1459, 8132483, 10224039, 12628346, 14598172, 18406340]; SLC25A4 [PMID 2648994, 5840415, 5857365, 9587671, 10224039, 11809823 and 4 more]; TMEM54 [PMID 10224039, 12628346].
ATP6V1A controls consumption of ATP(4-) [PMID 10224039, 12628346, 17662945]; water [PMID 10224039, 12628346, 17662945].
ATP6V1A controls production of ADP [PMID 10224039, 12628346]; hydrogenphosphate [PMID 10224039, 12628346, 17662945]; proton [PMID 10224039, 12628346].
ATP6V1A is in a complex with ATP6V0B [PMID 14681455, 32001091, 33065002]; ATP6V0C [PMID 14681455, 25002183, 32001091, 33065002]; ATP6V0D1 [PMID 25002183]; ATP6V0E1; ATP6V1B1; ATP6V1B2 [PMID 25002183]; ATP6V1C1; ATP6V1C2; ATP6V1D [PMID 14681455, 32001091, 33065002]; ATP6V1E1; ATP6V1E2; ATP6V1F [PMID 14681455, 32001091, 33065002]; ATP6V1G1; ATP6V1G2; ATP6V1G3; ATP6V1H [PMID 14681455, 32001091, 33065002]; TCIRG1 [PMID 14681455, 32001091, 33065002].